cyclosporin A biosynthesis

Organisms with evidence: Homo sapiens, Escherichia coli str. K-12 substr. MG1655, Pseudomonas putida, Pseudomonas putida KT2440, Enterococcus gallinarum
Source: MetaCyc
The source copy stores no step order; order and directions below are inferred from shared metabolites.

Identifier: PWY-8443
Pathway class: Antibiotic Biosynthesis
Expected taxonomic range: Fungi

Reactions in order:
1. L-threonine => 2-oxobutanoate + ammonium (EC 4.3.1.19; THREDEHYD-RXN)
   enzyme: L-threonine deaminase [Homo sapiens], encoded by SDS (P20132); cofactors: pyridoxal 5'-phosphate
   enzyme: L-threonine ammonia-lyase [Homo sapiens], encoded by SDSL (Q96GA7); cofactors: pyridoxal 5'-phosphate
   enzyme: L-threonine deaminase [Escherichia coli], encoded by tdcB (b3117), ilvA (b3772); located in cytosol
2. L-glutamate + 2-oxobutanoate <=> (S)-2-aminobutanoate + 2-oxoglutarate (EC 2.6.1.-; RXN-20408)
   enzyme: (S)-2-aminobutanoate aminotransferase [Homo sapiens], encoded by GOT1 (P17174); located in cytosol
3. reaction without a stored equation (RXN-23795)
4. L-alanine <=> D-alanine (EC 5.1.1.10, 5.1.1.1; ALARACECAT-RXN)
   enzyme: alanine racemase [Escherichia coli], encoded by malY (b1622), metC (b3008); cofactors: pyridoxal 5'-phosphate; located in cytosol
   enzyme: alanine racemase [Pseudomonas putida], encoded by dadX (PP_5269); cofactors: pyridoxal 5'-phosphate; located in cytosol
   enzyme: alanine racemase [Escherichia coli], encoded by dadX (b1190); cofactors: pyridoxal 5'-phosphate; inhibited by glycyl-glycine, 2-chloro-L-alanine, glycine, L-cycloserine (competitive), D-cycloserine (competitive); located in cytosol
   enzyme: alanine racemase [Pseudomonas putida], encoded by alr (PP_3722); cofactors: pyridoxal 5'-phosphate; located in periplasm (sensu Gram-negative Bacteria)
   enzyme: alanine racemase, gene not recorded (protein alanine racemase subunit); cofactors: pyridoxal 5'-phosphate; inhibited by phenylhydrazine, hydroxylamine
   enzyme: alanine racemase [Escherichia coli], encoded by alr (b4053); cofactors: pyridoxal 5'-phosphate; inhibited by D-cycloserine; located in cytosol
   enzyme: alanine racemase [Enterococcus gallinarum], encoded by vanT (Q9X3P3)
5. reaction without a stored equation (RXN-23796)
6. reaction without a stored equation (RXN-23797)
7. reaction without a stored equation (RXN-23798)
8. reaction without a stored equation (RXN-23799)
9. reaction without a stored equation (RXN-23800)
10. reaction without a stored equation (RXN-23801)
11. reaction without a stored equation (RXN-23802)
12. reaction without a stored equation (RXN-23803)
13. reaction without a stored equation (RXN-23804)
14. reaction without a stored equation (RXN-23805)
15. reaction without a stored equation (RXN-23806)

Genes (10): SDS, SDSL, tdcB, ilvA, GOT1, malY, dadX, alr, metC, vanT
